Pathway figure: Metabolic Homeostasis: HDACs Take Center Stage
Paper: Metabolic Homeostasis: HDACs Take Center Stage. Jason Karpac, et al. Cell. 2011 May 13;145(4):10.1016/j.cell.2011.04.017. PMC3860372, Figure 1
Automatic matches of the figure's words to Homo sapiens gene names (unchecked): SIK1, SIK3, CRTC2, HNF4A

Caption: Left: In vertebrates, insulin and glucagon control glucose homeostasis by differentially regulating a well-characterized pathway that involves the cAMP-dependent Protein Kinase A (PKA), AMP-activated protein kinase (AMPK), SIK1/2 (salt-inducible kinase 1/2), and the Akt kinase. This signaling cascade ultimately leads to the regulation of the Forkhead box o (Foxo) transcription factors, which control transcription of gluconeogenic genes. find that class IIa histone deacetylases (HDACs) also control gluconeogenic gene expression in mouse hepatocytes by regulating the acetylation state of Foxo.Right: In invertebrates, glucose homeostasis is also regulated by insulin- and glucagon-like hormones, such as the Drosophila insulin-like peptides (dILPs) and the adipokinetic hormone (AKH). find that, in Drosophila, class IIa HDACs also regulate Foxo acetylation and ultimately gluconeogenic gene expression in the fly’s fat body. The fat body is the fly equivalent of the mammalian adipose tissue, but it also has functions similar to those of the liver.
